Kinetic measurements of one enzymatic reaction
Wolinella succinogenes: With other acceptors (EC 1.8.99), mccA (Q7MSJ8). Source: The octahaem MccA is a haem c-copper sulfite reductase (PMID 25642962).
  - forward direction; cofactor Cu+, Heme; recombinant; pH 7, 29.85 °C; kcat 7.1 s^-1, Km(Nitrite) 3.99e-05 ± 4.9e-06 M, concentration(Nitrite) 5e-06 to 0.001 M, kcat/Km(Nitrite) 1.8e+05 M^-1 s^-1, Vmax 8.5e-05 ± 3.333e-06 mol s^-1 g^-1, concentration(unknown compound) 0.0011 mg/ml, concentration(Reduced acceptor) 0.0004 M
  - forward direction; cofactor Cu+, Heme; recombinant; pH 7, 29.85 °C; concentration(Nitrite) 5e-06 to 0.001 M, Km(Nitrite) 4.4e-05 ± 5e-06 M, Vmax 0.0001933 ± 5e-06 mol s^-1 g^-1, concentration(unknown compound) 0.0008 mg/ml, kcat/Km(Nitrite) 3.7e+05 M^-1 s^-1, kcat 16.1 s^-1, concentration(Reduced acceptor) 0.0004 M

Reaction: H+ + Nitrite + Reduced acceptor + Protein dithiol <-> H2O + NH4+ + Acceptor + Protein disulfide (SABIO-RK)